iECB_1328: Transport, Inner Membrane (part 1 of 2)
Organism: Escherichia coli B str. REL606
328 reactions and 243 genes.

- 1,2-Diacyl-sn-glycerol (didodecanoyl, n-C12:0) [periplasm] => 1,2-Diacyl-sn-glycerol (didodecanoyl, n-C12:0) [cytosol]. 1,2 diacylglycerol transport via flipping (periplasm to cytoplasm, n-C12:0), no gene assigned. MetaNetX MNXR94675.
- 1,2-Diacyl-sn-glycerol (ditetradecanoyl, n-C14:0) [periplasm] => 1,2-Diacyl-sn-glycerol (ditetradecanoyl, n-C14:0) [cytosol]. 1,2 diacylglycerol transport via flipping (periplasm to cytoplasm, n-C14:0), no gene assigned. MetaNetX MNXR94676.
- 1,2-Diacyl-sn-glycerol (ditetradec-7-enoyl, n-C14:1) [periplasm] => 1,2-Diacyl-sn-glycerol (ditetradec-7-enoyl, n-C14:1) [cytosol]. 1,2 diacylglycerol transport via flipping (periplasm to cytoplasm, n-C14:1), no gene assigned. MetaNetX MNXR94677.
- 1,2-Diacyl-sn-glycerol (dihexadecanoyl, n-C16:0) [periplasm] => 1,2-Diacyl-sn-glycerol (dihexadecanoyl, n-C16:0) [cytosol]. 1,2 diacylglycerol transport via flipping (periplasm to cytoplasm, n-C16:0), no gene assigned. MetaNetX MNXR94678.
- 1,2-Diacyl-sn-glycerol (dihexadec-9-enoyl, n-C16:1) [periplasm] => 1,2-Diacyl-sn-glycerol (dihexadec-9-enoyl, n-C16:1) [cytosol]. 1,2 diacylglycerol transport via flipping (periplasm to cytoplasm, n-C16:1), no gene assigned. MetaNetX MNXR94679.
- 1,2-Diacyl-sn-glycerol (dioctadecanoyl, n-C18:0) [periplasm] => 1,2-Diacyl-sn-glycerol (dioctadecanoyl, n-C18:0) [cytosol]. 1,2 diacylglycerol transport via flipping (periplasm to cytoplasm, n-C18:0), no gene assigned. MetaNetX MNXR94680.
- 1,2-Diacyl-sn-glycerol (dioctadec-11-enoyl, n-C18:1) [periplasm] => 1,2-Diacyl-sn-glycerol (dioctadec-11-enoyl, n-C18:1) [cytosol]. 1,2 diacylglycerol transport via flipping (periplasm to cytoplasm, n-C18:1), no gene assigned. MetaNetX MNXR94681.
- (R)-Propane-1,2-diol [periplasm] <=> (R)-Propane-1,2-diol [cytosol]. (R)-Propane-1,2-diol facilitated transport (periplasm), no gene assigned. MetaNetX MNXR94683.
- (S)-Propane-1,2-diol [periplasm] <=> (S)-Propane-1,2-diol [cytosol]. (S)-Propane-1,2-diol facilitated transport (periplasm), no gene assigned. MetaNetX MNXR94684.
- 1,4-alpha-D-glucan [periplasm] + ATP [cytosol] + H2O [cytosol] => 1,4-alpha-D-glucan [cytosol] + ADP [cytosol] + H+ [cytosol] + Phosphate [cytosol]. 1,4-alpha-D-glucan transport via ABC system (periplasm), encoded by malE and malF and malG and malK. MetaNetX MNXR94693.
- 2,3-diaminopropionate [periplasm] + H+ [periplasm] => 2,3-diaminopropionate [cytosol] + H+ [cytosol]. 2,3-diaminopropionate transport in via proton symport, no gene assigned. MetaNetX MNXR94727.
- 2-dodecanoyl-sn-glycerol 3-phosphate [periplasm] => 2-dodecanoyl-sn-glycerol 3-phosphate [cytosol]. 2-Acyl-sn-glycero-3-phosphatidate (n-C12:0) transporter via facilitated diffusion (periplasm), encoded by ygeD. MetaNetX MNXR94743.
- 2-tetradecanoyl-sn-glycerol 3-phosphate [periplasm] => 2-tetradecanoyl-sn-glycerol 3-phosphate [cytosol]. 2-Acyl-sn-glycero-3-phosphatidate (n-C14:0) transporter via facilitated diffusion (periplasm), encoded by ygeD. MetaNetX MNXR94744.
- 2-tetradec-7-enoyl-sn-glycerol 3-phosphate [periplasm] => 2-tetradec-7-enoyl-sn-glycerol 3-phosphate [cytosol]. 2-Acyl-sn-glycero-3-phosphatidate (n-C14:1) transporter via facilitated diffusion (periplasm), encoded by ygeD. MetaNetX MNXR94745.
- 2-hexadecanoyl-sn-glycerol 3-phosphate [periplasm] => 2-hexadecanoyl-sn-glycerol 3-phosphate [cytosol]. 2-Acyl-sn-glycero-3-phosphatidate (n-C16:0) transporter via facilitated diffusion (periplasm), encoded by ygeD. MetaNetX MNXR94746.
- 2-hexadec-9-enoyl-sn-glycerol 3-phosphate [periplasm] => 2-hexadec-9-enoyl-sn-glycerol 3-phosphate [cytosol]. 2-Acyl-sn-glycero-3-phosphatidate (n-C16:1) transporter via facilitated diffusion (periplasm), encoded by ygeD. MetaNetX MNXR94747.
- 2-octadecanoyl-sn-glycerol 3-phosphate [periplasm] => 2-octadecanoyl-sn-glycerol 3-phosphate [cytosol]. 2-Acyl-sn-glycero-3-phosphatidate (n-C18:0) transporter via facilitated diffusion (periplasm), encoded by ygeD. MetaNetX MNXR94748.
- 2-octadec-11-enoyl-sn-glycerol 3-phosphate [periplasm] => 2-octadec-11-enoyl-sn-glycerol 3-phosphate [cytosol]. 2-Acyl-sn-glycero-3-phosphatidate (n-C18:1) transporter via facilitated diffusion (periplasm), encoded by ygeD. MetaNetX MNXR94749.
- 2-Acyl-sn-glycero-3-phosphoethanolamine (n-C12:0) [periplasm] => 2-Acyl-sn-glycero-3-phosphoethanolamine (n-C12:0) [cytosol]. 2-Acyl-sn-glycero-3-phosphoethanolamine (n-C12:0) transporter via facilitated diffusion (periplasm), encoded by ygeD. MetaNetX MNXR94750.
- 2-Acyl-sn-glycero-3-phosphoethanolamine (n-C14:0) [periplasm] => 2-Acyl-sn-glycero-3-phosphoethanolamine (n-C14:0) [cytosol]. 2-Acyl-sn-glycero-3-phosphoethanolamine (n-C14:0) transporter via facilitated diffusion (periplasm), encoded by ygeD. MetaNetX MNXR94751.
- 2-Acyl-sn-glycero-3-phosphoethanolamine (n-C14:1) [periplasm] => 2-Acyl-sn-glycero-3-phosphoethanolamine (n-C14:1) [cytosol]. 2-Acyl-sn-glycero-3-phosphoethanolamine (n-C14:1) transporter via facilitated diffusion (periplasm), encoded by ygeD. MetaNetX MNXR94752.
- 2-Acyl-sn-glycero-3-phosphoethanolamine (n-C16:0) [periplasm] => 2-Acyl-sn-glycero-3-phosphoethanolamine (n-C16:0) [cytosol]. 2-Acyl-sn-glycero-3-phosphoethanolamine (n-C16:0) transporter via facilitated diffusion (periplasm), encoded by ygeD. MetaNetX MNXR94753.
- 2-Acyl-sn-glycero-3-phosphoglycerol (n-C14:0) [periplasm] => 2-Acyl-sn-glycero-3-phosphoglycerol (n-C14:0) [cytosol]. 2-Acyl-sn-glycero-3-phosphoglycerol (n-C14:0) transporter via facilitated diffusion (periplasm), encoded by ygeD. MetaNetX MNXR94765.
- 2-Acyl-sn-glycero-3-phosphoglycerol (n-C14:1) [periplasm] => 2-Acyl-sn-glycero-3-phosphoglycerol (n-C14:1) [cytosol]. 2-Acyl-sn-glycero-3-phosphoglycerol (n-C14:1) transporter via facilitated diffusion (periplasm), encoded by ygeD. MetaNetX MNXR94766.
- 2-Acyl-sn-glycero-3-phosphoethanolamine (n-C16:1) [periplasm] => 2-Acyl-sn-glycero-3-phosphoethanolamine (n-C16:1) [cytosol]. 2-Acyl-sn-glycero-3-phosphoethanolamine (n-C16:1) transporter via facilitated diffusion (periplasm), encoded by ygeD. MetaNetX MNXR94754.
- 2-Acyl-sn-glycero-3-phosphoethanolamine (n-C18:0) [periplasm] => 2-Acyl-sn-glycero-3-phosphoethanolamine (n-C18:0) [cytosol]. 2-Acyl-sn-glycero-3-phosphoethanolamine (n-C18:0) transporter via facilitated diffusion (periplasm), encoded by ygeD. MetaNetX MNXR94755.
- 2-Acyl-sn-glycero-3-phosphoglycerol (n-C16:0) [periplasm] => 2-Acyl-sn-glycero-3-phosphoglycerol (n-C16:0) [cytosol]. 2-Acyl-sn-glycero-3-phosphoglycerol (n-C16:0) transporter via facilitated diffusion (periplasm), encoded by ygeD. MetaNetX MNXR94767.
- 2-Acyl-sn-glycero-3-phosphoglycerol (n-C16:1) [periplasm] => 2-Acyl-sn-glycero-3-phosphoglycerol (n-C16:1) [cytosol]. 2-Acyl-sn-glycero-3-phosphoglycerol (n-C16:1) transporter via facilitated diffusion (periplasm), encoded by ygeD. MetaNetX MNXR94768.
- 2-Acyl-sn-glycero-3-phosphoglycerol (n-C18:0) [periplasm] => 2-Acyl-sn-glycero-3-phosphoglycerol (n-C18:0) [cytosol]. 2-Acyl-sn-glycero-3-phosphoglycerol (n-C18:0) transporter via facilitated diffusion (periplasm), encoded by ygeD. MetaNetX MNXR94769.
- 2-Acyl-sn-glycero-3-phosphoethanolamine (n-C18:1) [periplasm] => 2-Acyl-sn-glycero-3-phosphoethanolamine (n-C18:1) [cytosol]. 2-Acyl-sn-glycero-3-phosphoethanolamine (n-C18:1) transporter via facilitated diffusion (periplasm), encoded by ygeD. MetaNetX MNXR94756.
- 2-Acyl-sn-glycero-3-phosphoglycerol (n-C18:1) [periplasm] => 2-Acyl-sn-glycero-3-phosphoglycerol (n-C18:1) [cytosol]. 2-Acyl-sn-glycero-3-phosphoglycerol (n-C18:1) transporter via facilitated diffusion (periplasm), encoded by ygeD. MetaNetX MNXR94770.
- 2-Acyl-sn-glycero-3-phosphoglycerol (n-C12:0) [periplasm] => 2-Acyl-sn-glycero-3-phosphoglycerol (n-C12:0) [cytosol]. 2-Acyl-sn-glycero-3-phosphoglycerol (n-C12:0) transporter via facilitated diffusion (periplasm), encoded by ygeD. MetaNetX MNXR94764.
- 5-Dehydro-D-gluconate [periplasm] + H+ [periplasm] <=> 5-Dehydro-D-gluconate [cytosol] + H+ [cytosol]. 5-Dehydro-D-gluconate transport via proton symport, reversible (periplasm), encoded by idnT. Rhea 28820, 28822; MetaNetX MNXR95066.
- 3-Hydroxypropanoate [cytosol] + H+ [cytosol] => 3-Hydroxypropanoate [periplasm] + H+ [periplasm]. 3-hydroxypropionate transport via proton symport (periplasm), no gene assigned. MetaNetX MNXR94905.
- 5-Methylthio-D-ribose [cytosol] + H+ [cytosol] => 5-Methylthio-D-ribose [periplasm] + H+ [periplasm]. 5-Methylthio-D-ribose transport via proton symport (periplasm), no gene assigned. MetaNetX MNXR95090.
- Acetoacetate [periplasm] + H+ [periplasm] <=> Acetoacetate [cytosol] + H+ [cytosol]. Acetoacetate transport via proton symport  (periplasm), encoded by atoE. MetaNetX MNXR95207.
- Acetaldehyde [periplasm] <=> Acetaldehyde [cytosol]. Acetaldehyde reversible transport (periplasm), spontaneous (no gene). MetaNetX MNXR95212.
- N-Acetyl-D-glucosamine [periplasm] + Phosphoenolpyruvate [cytosol] => N-Acetyl-D-glucosamine 6-phosphate [cytosol] + Pyruvate [cytosol]. N-Acetyl-D-glucosamine transport via PEP:Pyr PTS  (periplasm), encoded by (crr and ptsG and ptsH and ptsI) or (nagE and ptsH and ptsI). MetaNetX MNXR95253.
- H+ [periplasm] + Pyruvate [periplasm] <=> H+ [cytosol] + Pyruvate [cytosol]. Pyruvate reversible transport via proton symport (periplasm), no gene assigned. MetaNetX MNXR103385.
- Acetate [periplasm] + Sodium [periplasm] => Acetate [cytosol] + Sodium [cytosol]. Na+/Acetate symport (periplasm), encoded by actP. MetaNetX MNXR95430.
- Acetate [periplasm] + H+ [periplasm] <=> Acetate [cytosol] + H+ [cytosol]. Acetate reversible transport via proton symport (periplasm), no gene assigned. MetaNetX MNXR95429.
- Adenine [periplasm] + H+ [periplasm] <=> Adenine [cytosol] + H+ [cytosol]. Adenine transport via proton symport (reversible) (periplasm), encoded by yicE or yicO. Rhea 28722, 28720; MetaNetX MNXR95446.
- N-Acetyl-D-mannosamine [periplasm] + Phosphoenolpyruvate [cytosol] => N-Acetyl-D-mannosamine 6-phosphate [cytosol] + Pyruvate [cytosol]. N-acetyl-D-mannosamine transport via PTS  (periplasm), encoded by manX and manY and manZ and ptsH and ptsI. MetaNetX MNXR95275.
- N-Acetylmuramate [periplasm] + Phosphoenolpyruvate [cytosol] => N-acetylmuramate 6-phosphate [cytosol] + Pyruvate [cytosol]. N-acetylmuramate transport via PEP:Pyr PTS (periplasm), encoded by crr and yfeV and ptsH and ptsI. MetaNetX MNXR95278.
- N-Acetylneuraminate [periplasm] + H+ [periplasm] => N-Acetylneuraminate [cytosol] + H+ [cytosol]. N-acetylneuraminate proton symport (periplasm), encoded by nanT. Rhea 28990, 28989; MetaNetX MNXR95291.
- Adenosine [periplasm] + H+ [periplasm] => Adenosine [cytosol] + H+ [cytosol]. Adenosine transport in via proton symport (periplasm), encoded by nupG or nupC. Rhea 29988, 29990; MetaNetX MNXR95461.
- Adenosylcobalamin [periplasm] + ATP [cytosol] + H2O [cytosol] => Adenosylcobalamin [cytosol] + ADP [cytosol] + H+ [cytosol] + Phosphate [cytosol]. Adenosylcobalamin transport via ABC system (periplasm), encoded by btuC and btuD and yadT. MetaNetX MNXR95471.
- O-Acetyl-L-serine [cytosol] => O-Acetyl-L-serine [periplasm]. O-Acetyl-L-serine export via facilitated transport, encoded by yfiK or eamA. Rhea 29659, 29660; MetaNetX MNXR95416.
- D-Alanyl-D-alanine [periplasm] + ATP [cytosol] + H2O [cytosol] => ADP [cytosol] + D-Alanyl-D-alanine [cytosol] + H+ [cytosol] + Phosphate [cytosol]. D-alanyl-D-alanine (DalaDala) transport via ABC system (periplasm), encoded by (yddS and yddR and yddQ and yddP and yddO) or (dppA and dppB and dppC and dppD and dppF). MetaNetX MNXR95677.
- L-Alanine [periplasm] + ATP [cytosol] + H2O [cytosol] => ADP [cytosol] + L-Alanine [cytosol] + H+ [cytosol] + Phosphate [cytosol]. L-alanine transport via ABC system (periplasm), encoded by livF and livG and livH and livJ and livM. MetaNetX MNXR95703.
- L-Alanine [periplasm] + H+ [periplasm] <=> L-Alanine [cytosol] + H+ [cytosol]. L-alanine transport in via proton symport (periplasm), no gene assigned. Rhea 29446, 29444; MetaNetX MNXR95704.
- L-Alanine [periplasm] + H+ [periplasm] => L-Alanine [cytosol] + H+ [cytosol]. L-alanine transport in via proton symport (periplasm), encoded by cycA. Rhea 29446, 29444; MetaNetX MNXR95704.
- L-Alanine [periplasm] + Sodium [periplasm] => L-Alanine [cytosol] + Sodium [cytosol]. L-alanine transport in via sodium symport (periplasm), encoded by yaaJ. Rhea 29286, 29283; MetaNetX MNXR95692.
- 2-Oxoglutarate [periplasm] + H+ [periplasm] <=> 2-Oxoglutarate [cytosol] + H+ [cytosol]. 2-oxoglutarate reversible transport via symport (periplasm), encoded by kgtP. Rhea 29011, 29013; MetaNetX MNXR95661.
- Allantoin [periplasm] + H+ [periplasm] <=> Allantoin [cytosol] + H+ [cytosol]. Allantoin transport in via proton symport (periplasm), encoded by allP. MetaNetX MNXR95770.
- D-Allose [periplasm] + ATP [cytosol] + H2O [cytosol] => ADP [cytosol] + D-Allose [cytosol] + H+ [cytosol] + Phosphate [cytosol]. D-allose transport via ABC system (periplasm), encoded by alsA and alsB and alsC. MetaNetX MNXR95775.
- Aerobactin [periplasm] + ATP [cytosol] + H2O [cytosol] => ADP [cytosol] + Aerobactin [cytosol] + H+ [cytosol] + Phosphate [cytosol]. Aerobactin transport via ABC system (periplasm), encoded by fhuB and fhuC and fhuD. MetaNetX MNXR95927.
- Arbutin [periplasm] + Phosphoenolpyruvate [cytosol] => Arbutin 6-phosphate [cytosol] + Pyruvate [cytosol]. Arbutin transport via PEP:Pyr PTS (periplasm), encoded by (bglF and ptsH and ptsI) or (ascF and ptsH and ptsI). Rhea 34944, 34945; MetaNetX MNXR95932.
- L-Aspartate [periplasm] + ATP [cytosol] + H2O [cytosol] => ADP [cytosol] + L-Aspartate [cytosol] + H+ [cytosol] + Phosphate [cytosol]. L-aspartate transport via ABC system (periplasm) (EC 3.6.3.21), encoded by gltI and gltJ and gltK and gltL. Rhea 29039, 29040; MetaNetX MNXR96103.
- L-Aspartate [periplasm] + H+ [periplasm] <=> L-Aspartate [cytosol] + H+ [cytosol]. L-aspartate transport in via proton symport (periplasm), no gene assigned. MetaNetX MNXR96106.
- L-Aspartate [periplasm] + 2 H+ [periplasm] => L-Aspartate [cytosol] + 2 H+ [cytosol]. Aspartate transport via proton symport (2 H) (periplasm), encoded by dctA. Rhea 29288, 29289; MetaNetX MNXR96104.
- L-Ascorbate [periplasm] + Phosphoenolpyruvate [cytosol] => L-ascorbate-6-phosphate [cytosol] + Pyruvate [cytosol]. L-ascorbate transport via PEP:Pyr PTS (periplasm), encoded by ptsH and ptsI and ptxA and sgaB and ulaA. MetaNetX MNXR138069.
- L-Aspartate [periplasm] + 3 H+ [periplasm] => L-Aspartate [cytosol] + 3 H+ [cytosol]. L-asparate transport via proton symport (3 H) (periplasm), encoded by dcuA or dcuB. MetaNetX MNXR96105.
- L-Aspartate [periplasm] + H+ [periplasm] => L-Aspartate [cytosol] + H+ [cytosol]. L-aspartate transport in via proton symport (periplasm), encoded by gltP. MetaNetX MNXR96106.
- L-Asparagine [periplasm] + ATP [cytosol] + H2O [cytosol] => ADP [cytosol] + L-Asparagine [cytosol] + H+ [cytosol] + Phosphate [cytosol]. L-asparagine transport via ABC system (periplasm), no gene assigned. MetaNetX MNXR96065.
- L-Asparagine [periplasm] + H+ [periplasm] <=> L-Asparagine [cytosol] + H+ [cytosol]. L-asparagine reversible transport via proton symport (periplasm), encoded by ansP. MetaNetX MNXR96066.
- Arsenite [cytosol] + ATP [cytosol] + H2O [cytosol] => ADP [cytosol] + Arsenite [periplasm] + H+ [cytosol] + Phosphate [cytosol]. Arsenite efflux via ATP hydrolysis (periplasm) (EC 3.6.3.16), encoded by arsB. Rhea 11351, 11348; MetaNetX MNXR96072.
- Beta-Alanine [periplasm] + H+ [periplasm] => Beta-Alanine [cytosol] + H+ [cytosol]. Beta-alanine transport in via proton symport (periplasm), encoded by cycA. Rhea 29460, 29459; MetaNetX MNXR96212.
- Biotin [periplasm] + H+ [periplasm] => Biotin [cytosol] + H+ [cytosol]. Biotin transport via proton symport (periplasm), no gene assigned. MetaNetX MNXR96334.
- ATP [cytosol] + Butanesulfonate [periplasm] + H2O [cytosol] => ADP [cytosol] + Butanesulfonate [cytosol] + H+ [cytosol] + Phosphate [cytosol]. Butanesulfonate transport via ABC system (periplasm), encoded by (ssuA and ssuB and ssuC) or (tauA and tauB and tauC). MetaNetX MNXR96350.
- Butyrate (n-C4:0) [periplasm] + H+ [periplasm] <=> Butyrate (n-C4:0) [cytosol] + H+ [cytosol]. Butyrate transport via proton symport, reversible (periplasm), encoded by atoE. MetaNetX MNXR96353.
- ATP [cytosol] + Cys Gly [periplasm] + H2O [cytosol] => ADP [cytosol] + Cys Gly [cytosol] + H+ [cytosol] + Phosphate [cytosol]. L-Cysteinylglycine (Cys-Gly) transport via ABC system (periplasm), encoded by dppA and dppB and dppC and dppD and dppF. MetaNetX MNXR96656.
- ATP [cytosol] + Cobinamide [periplasm] + H2O [cytosol] => ADP [cytosol] + Cobinamide [cytosol] + H+ [cytosol] + Phosphate [cytosol]. Cobinamide transport via ABC system (uptake, periplasm) (EC 3.6.3.33), encoded by btuC and btuD and yadT. MetaNetX MNXR96467.
- ATP [cytosol] + Choline [periplasm] + H2O [cytosol] => ADP [cytosol] + Choline [cytosol] + H+ [cytosol] + Phosphate [cytosol]. Choline transport via ABC system (periplasm), encoded by yehW and yehX and yehY and yehZ. Rhea 38715, 38718; MetaNetX MNXR96691.
- Choline [periplasm] + H+ [periplasm] => Choline [cytosol] + H+ [cytosol]. Choline transport via proton symport (periplasm), encoded by betT or yeaV. Rhea 28843, 28845; MetaNetX MNXR96692.
- ATP [cytosol] + Cob(I)alamin [periplasm] + H2O [cytosol] => ADP [cytosol] + Cob(I)alamin [cytosol] + H+ [cytosol] + Phosphate [cytosol]. Cob(1)alamin transport via ABC system (periplasm) (EC 3.6.3.33), encoded by btuC and btuD and yadT. MetaNetX MNXR96471.
- N,N'-diacetylchitobiose [periplasm] + Phosphoenolpyruvate [cytosol] => Diacetylchitobiose-6-phosphate [cytosol] + Pyruvate [cytosol]. Chitobiose transport via PEP:Pyr PTS (periplasm), encoded by ptsI. MetaNetX MNXR138170.
- CO2 [periplasm] <=> CO2 [cytosol]. CO2 transporter via diffusion (periplasm), spontaneous (no gene). MetaNetX MNXR96810.
- ATP [cytosol] + Coprogen [periplasm] + H2O [cytosol] => ADP [cytosol] + Coprogen [cytosol] + H+ [cytosol] + Phosphate [cytosol]. Coprogen transport via ABC system (periplasm), encoded by fhuB and fhuC and fhuD. MetaNetX MNXR96873.
- ATP [cytosol] + L-Carnitine [periplasm] + H2O [cytosol] => ADP [cytosol] + L-Carnitine [cytosol] + H+ [cytosol] + Phosphate [cytosol]. L-carnitine transport via ABC system (periplasm), encoded by proV and proW and proX. Rhea 38719, 38722; MetaNetX MNXR96905.
- L-Carnitine [periplasm] + H+ [periplasm] <=> L-Carnitine [cytosol] + H+ [cytosol]. L-carnitine outward transport (H+ antiport), encoded by proP. MetaNetX MNXR96907.
- L-Carnitine [periplasm] + Gamma-butyrobetaine [cytosol] => L-Carnitine [cytosol] + Gamma-butyrobetaine [periplasm]. Carnitine/butyrobetaine antiporter (periplasm), encoded by caiT. Rhea 29427, 29430; MetaNetX MNXR96908.
- Cyanate [periplasm] + H+ [periplasm] => Cyanate [cytosol] + H+ [cytosol]. Cyanate transport via proton symport (periplasm), encoded by cynX. Rhea 29233, 29232; MetaNetX MNXR96962.
- Cytosine [periplasm] + H+ [periplasm] => Cytosine [cytosol] + H+ [cytosol]. Cytosine transport in via proton symport (periplasm), encoded by codB. Rhea 29937, 29935; MetaNetX MNXR96929.
- ATP [cytosol] + D-Cysteine [periplasm] + H2O [cytosol] => ADP [cytosol] + D-Cysteine [cytosol] + H+ [cytosol] + Phosphate [cytosol]. D-cysteine uptake via ABC system (periplasm), no gene assigned. MetaNetX MNXR96996.
- ATP [cytosol] + Crotonobetaine [periplasm] + H2O [cytosol] => ADP [cytosol] + Crotonobetaine [cytosol] + H+ [cytosol] + Phosphate [cytosol]. Crotonobetaine transport via ABC system (periplasm), encoded by proV and proW and proX. MetaNetX MNXR96938.
- Crotonobetaine [periplasm] + H+ [periplasm] <=> Crotonobetaine [cytosol] + H+ [cytosol]. Cronobetaine outward transport (H+ antiport), encoded by proP. MetaNetX MNXR96939.
- Cytidine [periplasm] + H+ [periplasm] => Cytidine [cytosol] + H+ [cytosol]. Cytidine transport in via proton symport (periplasm), encoded by nupC or nupG. Rhea 29986, 29984; MetaNetX MNXR97044.
- H+ [periplasm] + D-Lactate [periplasm] <=> H+ [cytosol] + D-Lactate [cytosol]. D-lactate transport via proton symport (periplasm), encoded by yghK. MetaNetX MNXR97838.
- Dimethyl sulfoxide [periplasm] <=> Dimethyl sulfoxide [cytosol]. Dimethyl sulfoxide transport via diffusion (periplasm), spontaneous (no gene). Rhea 29700, 29701; MetaNetX MNXR97533.
- Deoxyadenosine [periplasm] + H+ [periplasm] => Deoxyadenosine [cytosol] + H+ [cytosol]. Deoxyadenosine transport in via proton symport (periplasm), encoded by nupG or nupC. Rhea 29982, 29979; MetaNetX MNXR97080.
- D-Alanine [periplasm] + H+ [periplasm] => D-Alanine [cytosol] + H+ [cytosol]. D-alanine transport in via proton symport (periplasm), encoded by cycA. Rhea 28903, 28904; MetaNetX MNXR97135.
- Meso-2,6-Diaminoheptanedioate [periplasm] + ATP [cytosol] + H2O [cytosol] => Meso-2,6-Diaminoheptanedioate [cytosol] + ADP [cytosol] + H+ [cytosol] + Phosphate [cytosol]. M-diaminopimelic acid ABC transport (periplasm), no gene assigned. MetaNetX MNXR97146.
- H+ [periplasm] + D-Serine [periplasm] => H+ [cytosol] + D-Serine [cytosol]. D-serine transport in via proton symport (periplasm), encoded by cycA. MetaNetX MNXR97798.
- Deoxyuridine [periplasm] + H+ [periplasm] => Deoxyuridine [cytosol] + H+ [cytosol]. Deoxyuridine transport in via proton symport (periplasm), encoded by nupG or nupC. Rhea 29970, 29969; MetaNetX MNXR97820.
- Deoxycytidine [periplasm] + H+ [periplasm] => Deoxycytidine [cytosol] + H+ [cytosol]. Deoxycytidine transport in via proton symport (periplasm), encoded by nupC or nupG. Rhea 29975, 29976; MetaNetX MNXR97209.
- 2-Dehydro-3-deoxy-D-gluconate [periplasm] + H+ [periplasm] <=> 2-Dehydro-3-deoxy-D-gluconate [cytosol] + H+ [cytosol]. 2-dehydro-3-deoxy-D-gluconate transport via proton symport, reversible (periplasm), encoded by kdgT. Rhea 29945, 29943; MetaNetX MNXR138207.
- Ethanolamine [periplasm] + H+ [periplasm] => Ethanolamine [cytosol] + H+ [cytosol]. Ethanolamine transport in via proton symport, no gene assigned. MetaNetX MNXR97975.
- ATP [cytosol] + Ethanesulfonate [periplasm] + H2O [cytosol] => ADP [cytosol] + Ethanesulfonate [cytosol] + H+ [cytosol] + Phosphate [cytosol]. Ethanesulfonate transport via ABC system (periplasm), encoded by ssuA and ssuB and ssuC. MetaNetX MNXR97977.
- Deoxyguanosine [periplasm] + H+ [periplasm] => Deoxyguanosine [cytosol] + H+ [cytosol]. Deoxyguanosine transport in via proton symport (periplasm), encoded by nupG. MetaNetX MNXR97325.
- Ethanol [periplasm] <=> Ethanol [cytosol]. Ethanol reversible transport via diffusion (periplasm), spontaneous (no gene). Rhea 35269, 35267; MetaNetX MNXR97980.
- D-Fructose 6-phosphate [periplasm] + 2 Phosphate [cytosol] => D-Fructose 6-phosphate [cytosol] + 2 Phosphate [periplasm]. Fructose-6-phosphate transport via phosphate antiport (periplasm), encoded by uhpT. MetaNetX MNXR99079.
- Formaldehyde [periplasm] <=> Formaldehyde [cytosol]. Formaldehyde transport via diffusion (periplasm), spontaneous (no gene). MetaNetX MNXR99238.
- Dihydroxyacetone [periplasm] <=> Dihydroxyacetone [cytosol]. Dihydroxyacetone transport via facilitated diffusion (periplasm), no gene assigned. MetaNetX MNXR97367.
- Enterochelin [cytosol] + H+ [periplasm] => Enterochelin [periplasm] + H+ [cytosol]. Enterochelin transport (secretion), encoded by ybdA. Rhea 29435, 29438; MetaNetX MNXR99550.
- ATP [cytosol] + Sn-Glycero-3-phosphocholine [periplasm] + H2O [cytosol] => ADP [cytosol] + Sn-Glycero-3-phosphocholine [cytosol] + H+ [cytosol] + Phosphate [cytosol]. Sn-glycerol-3-phosphocholine transport via ABC system (periplasm), encoded by ugpA and ugpB and ugpC and ugpE. MetaNetX MNXR99873.
- Fructoselysine [periplasm] + H+ [periplasm] => Fructoselysine [cytosol] + H+ [cytosol]. Fructoselysine transport via proton symport (periplasm), encoded by yhfM. MetaNetX MNXR99656.
- D-Fructuronate [periplasm] + H+ [periplasm] <=> D-Fructuronate [cytosol] + H+ [cytosol]. D-fructuronate transport via proton symport, reversible (periplasm), encoded by gntP. Rhea 28871, 28873; MetaNetX MNXR99658.
- D-Fructose [periplasm] + Phosphoenolpyruvate [cytosol] => D-Fructose 6-phosphate [cytosol] + Pyruvate [cytosol]. Fructose transport via PEP:Pyr PTS (f6p generating) (periplasm), encoded by manX and manY and manZ and ptsH and ptsI. MetaNetX MNXR99662.
- D-Fructose [periplasm] + Phosphoenolpyruvate [cytosol] => D-Fructose 1-phosphate [cytosol] + Pyruvate [cytosol]. D-fructose transport via PEP:Pyr PTS (periplasm), encoded by fruA and fruB and ptsH and ptsI. MetaNetX MNXR99661.
- ATP [cytosol] + Sn-Glycero-3-phosphoethanolamine [periplasm] + H2O [cytosol] => ADP [cytosol] + Sn-Glycero-3-phosphoethanolamine [cytosol] + H+ [cytosol] + Phosphate [cytosol]. Sn-glycerol-3-phosphoethanolamine transport via ABC system (periplasm), encoded by ugpA and ugpB and ugpC and ugpE. MetaNetX MNXR99883.
- Fumarate [periplasm] + 2 H+ [periplasm] => Fumarate [cytosol] + 2 H+ [cytosol]. Fumarate transport via proton symport (2 H) (periplasm), encoded by dctA. Rhea 29332, 29334; MetaNetX MNXR99711.
- ATP [cytosol] + Glycerophosphoglycerol [periplasm] + H2O [cytosol] => ADP [cytosol] + Glycerophosphoglycerol [cytosol] + H+ [cytosol] + Phosphate [cytosol]. Sn-glycerol-3-phosphoglycerol transport via ABC system (periplasm), encoded by ugpA and ugpB and ugpC and ugpE. MetaNetX MNXR99885.
- ATP [cytosol] + Sn-Glycero-3-phospho-1-inositol [periplasm] + H2O [cytosol] => ADP [cytosol] + Sn-Glycero-3-phospho-1-inositol [cytosol] + H+ [cytosol] + Phosphate [cytosol]. Sn-glycerol-3-phosphoethanolamine transport via ABC system (periplasm), encoded by ugpA and ugpB and ugpC and ugpE. MetaNetX MNXR99887.
- Fumarate [periplasm] + 3 H+ [periplasm] => Fumarate [cytosol] + 3 H+ [cytosol]. Fumarate transport via proton symport (3 H) (periplasm), encoded by dcuA or dcuB or dcuC. MetaNetX MNXR99712.
- ATP [cytosol] + Glycerophosphoserine [periplasm] + H2O [cytosol] => ADP [cytosol] + Glycerophosphoserine [cytosol] + H+ [cytosol] + Phosphate [cytosol]. Sn-glycerol-3-phosphoserine transport via ABC system (periplasm), encoded by ugpA and ugpB and ugpC and ugpE. MetaNetX MNXR99892.
- Galactitol [periplasm] + Phosphoenolpyruvate [cytosol] => Galactitol 1-phosphate [cytosol] + Pyruvate [cytosol]. Galactitol transport via PEP:Pyr PTS (periplasm), encoded by gatA and gatB and gatC and ptsH and ptsI. MetaNetX MNXR100018.
- D-Galacturonate [periplasm] + H+ [periplasm] <=> D-Galacturonate [cytosol] + H+ [cytosol]. D-galacturonate transport via proton symport, reversible (periplasm), encoded by exuT. MetaNetX MNXR100020.
- D-Glucose 6-phosphate [periplasm] + 2 Phosphate [cytosol] => D-Glucose 6-phosphate [cytosol] + 2 Phosphate [periplasm]. Glucose-6-phosphate transport via phosphate antiport (periplasm), encoded by uhpT. MetaNetX MNXR99913.
- ATP [cytosol] + D-Galactose [periplasm] + H2O [cytosol] => ADP [cytosol] + D-Galactose [cytosol] + H+ [cytosol] + Phosphate [cytosol]. D-galactose transport via ABC system (periplasm) (EC 3.6.3.17), encoded by (mglA and mglB and mglC) or (yjfF and ytfQ and ytfR and ytfT). MetaNetX MNXR100023.
- D-Galactose [periplasm] + H+ [periplasm] => D-Galactose [cytosol] + H+ [cytosol]. D-galactose transport in via proton symport (periplasm), encoded by galP. Rhea 29019, 29022; MetaNetX MNXR100026.
- D-Glucosamine 6-phosphate [periplasm] + 2 Phosphate [cytosol] => D-Glucosamine 6-phosphate [cytosol] + 2 Phosphate [periplasm]. D-Glucosamine 6-phosphate transport via phosphate antiport (periplasm), encoded by uhpT. MetaNetX MNXR100032.
- D-Glucosamine [periplasm] + Phosphoenolpyruvate [cytosol] => D-Glucosamine 6-phosphate [cytosol] + Pyruvate [cytosol]. D-glucosamine transport via PEP:Pyr PTS (periplasm), encoded by manX and manY and manZ and ptsH and ptsI. MetaNetX MNXR100034.
- L-Galactonate [periplasm] + H+ [periplasm] => L-Galactonate [cytosol] + H+ [cytosol]. L-galactonate transport via proton symport (periplasm), encoded by yjiZ. Rhea 28823, 28824; MetaNetX MNXR99958.
- D-Galactonate [periplasm] + H+ [periplasm] => D-Galactonate [cytosol] + H+ [cytosol]. D-galactonate transport via proton symport (periplasm), encoded by dgoT. Rhea 29836, 29838; MetaNetX MNXR99960.
- D-Galactarate [periplasm] + H+ [periplasm] <=> D-Galactarate [cytosol] + H+ [cytosol]. D-galactarte transport via proton symport, reversible (periplasm), encoded by gudP or garP. MetaNetX MNXR99962.
- D-Glucose [periplasm] + H+ [periplasm] => D-Glucose [cytosol] + H+ [cytosol]. D-glucose transport in via proton symport (periplasm), encoded by galP. MetaNetX MNXR100238.
- ATP [cytosol] + L-Glutamine [periplasm] + H2O [cytosol] => ADP [cytosol] + L-Glutamine [cytosol] + H+ [cytosol] + Phosphate [cytosol]. L-glutamine transport via ABC system (periplasm) (EC 3.6.3.21), encoded by glnH and glnP and glnQ. Rhea 29895, 29897; MetaNetX MNXR100258.
- D-Gluconate [periplasm] + H+ [periplasm] <=> D-Gluconate [cytosol] + H+ [cytosol]. D-gluconate transport via proton symport, reversible (periplasm), encoded by gntP or gntU or gntT or idnT. Rhea 28834, 28831; MetaNetX MNXR100209.
- D-Glucarate [periplasm] + H+ [periplasm] <=> D-Glucarate [cytosol] + H+ [cytosol]. D-glucarate transport via proton symport, reversible (periplasm), encoded by garP or gudP. MetaNetX MNXR100221.
- ATP [cytosol] + L-Glutamate [periplasm] + H2O [cytosol] => ADP [cytosol] + L-Glutamate [cytosol] + H+ [cytosol] + Phosphate [cytosol]. L-glutamate transport via ABC system (periplasm) (EC 3.6.3.21), encoded by gltI and gltJ and gltK and gltL. Rhea 29038, 29035; MetaNetX MNXR100299.
- 4-Aminobutanoate [cytosol] + L-Glutamate [periplasm] <=> 4-Aminobutanoate [periplasm] + L-Glutamate [cytosol]. 4-aminobutyrate/glutamate antiport (periplasm), encoded by xasA. Rhea 28919, 28920; MetaNetX MNXR100276.
- 4-Aminobutanoate [periplasm] + H+ [periplasm] => 4-Aminobutanoate [cytosol] + H+ [cytosol]. 4-aminobutyrate transport in via proton symport (periplasm), encoded by gabP. Rhea 28916, 28917; MetaNetX MNXR94994.
- L-Glutamate [periplasm] + H+ [periplasm] <=> L-Glutamate [cytosol] + H+ [cytosol]. L-glutamate transport via proton symport, reversible (periplasm), encoded by gltP. MetaNetX MNXR100300.
- L-Glutamate [periplasm] + Sodium [periplasm] => L-Glutamate [cytosol] + Sodium [cytosol]. Na+/glutamate symport (periplasm), encoded by gltS. Rhea 29034, 29033; MetaNetX MNXR100285.
- D-Glucuronate [periplasm] + H+ [periplasm] <=> D-Glucuronate [cytosol] + H+ [cytosol]. D-glucuronate transport via proton symport, reversible (periplasm), encoded by kdgT or exuT. Rhea 28956, 28958; MetaNetX MNXR100234.
- ATP [cytosol] + D-Glucose [periplasm] + H2O [cytosol] => ADP [cytosol] + D-Glucose [cytosol] + H+ [cytosol] + Phosphate [cytosol]. D-glucose transport via ABC system (periplasm) (EC 3.6.3.17), encoded by mglA and mglB and mglC. MetaNetX MNXR100236.
- D-Glyceraldehyde [periplasm] <=> D-Glyceraldehyde [cytosol]. Glyceraldehyde facilitated diffusion (periplasm), encoded by glpF. MetaNetX MNXR100311.
- D-Glucose [periplasm] + Phosphoenolpyruvate [cytosol] => D-Glucose 6-phosphate [cytosol] + Pyruvate [cytosol]. D-glucose transport via PEP:Pyr PTS (periplasm), encoded by (crr and malX and ptsH and ptsI) or (crr and ptsG and ptsH and ptsI) or (manX and manY and manZ and ptsH and ptsI). MetaNetX MNXR100237.
- ATP [cytosol] + Glycine betaine [periplasm] + H2O [cytosol] => ADP [cytosol] + Glycine betaine [cytosol] + H+ [cytosol] + Phosphate [cytosol]. Glycine betaine transport via ABC system (periplasm), encoded by yehW and yehX and yehY and yehZ. Rhea 32784, 32785; MetaNetX MNXR100314.
- Glycine betaine [periplasm] + H+ [periplasm] => Glycine betaine [cytosol] + H+ [cytosol]. Glycine betaine transport via proton symport (periplasm), encoded by yeaV or proP. MetaNetX MNXR100315.
- Glycine [periplasm] + H+ [periplasm] => Glycine [cytosol] + H+ [cytosol]. Glycine transport in via proton symport (periplasm), encoded by cycA or yeaV. Rhea 28901, 28902; MetaNetX MNXR100368.
- Glycine [periplasm] + H+ [periplasm] <=> Glycine [cytosol] + H+ [cytosol]. Glycine transport in via proton symport (periplasm), no gene assigned. Rhea 28901, 28902; MetaNetX MNXR100368.
- Glycine [periplasm] + Sodium [periplasm] => Glycine [cytosol] + Sodium [cytosol]. Glycine transport in via sodium symport (periplasm), encoded by yaaJ. MetaNetX MNXR100351.
- ATP [cytosol] + Glycerol 2-phosphate [periplasm] + H2O [cytosol] => ADP [cytosol] + Glycerol 2-phosphate [cytosol] + H+ [cytosol] + Phosphate [cytosol]. Sn-Glycerol 2-phosphate transport via ABC system (periplasm), encoded by ugpA and ugpB and ugpC and ugpE. Rhea 34761, 34759; MetaNetX MNXR100318.
- ATP [cytosol] + Glycerol 3-phosphate [periplasm] + H2O [cytosol] => ADP [cytosol] + Glycerol 3-phosphate [cytosol] + H+ [cytosol] + Phosphate [cytosol]. Sn-Glycerol 3-phosphate transport via ABC system (periplasm) (EC 3.6.3.20), encoded by ugpA and ugpB and ugpC and ugpE. Rhea 21669, 21670; MetaNetX MNXR100320.
- Glycerol 3-phosphate [periplasm] + Phosphate [cytosol] => Glycerol 3-phosphate [cytosol] + Phosphate [periplasm]. Glycerol-3-phosphate : phosphate antiporter (periplasm), encoded by glpT. Rhea 29016, 29015; MetaNetX MNXR100321.
- (R)-Glycerate [periplasm] + H+ [periplasm] <=> (R)-Glycerate [cytosol] + H+ [cytosol]. D-glycerate transport via proton symport, reversible (periplasm), encoded by gudP or garP. MetaNetX MNXR100322.
- Glycolate [periplasm] + H+ [periplasm] <=> Glycolate [cytosol] + H+ [cytosol]. Glycolate transport via proton symport, reversible (periplasm), encoded by yghK. Rhea 29414, 29413; MetaNetX MNXR100334.
- Glycolate [periplasm] + Sodium [periplasm] => Glycolate [cytosol] + Sodium [cytosol]. Glycolate transport via sodium symport (periplasm), encoded by actP. MetaNetX MNXR100335.
- Glycerol [cytosol] <=> Glycerol [periplasm]. Glycerol transport via channel (periplasm), encoded by glpF (can also be spontaneous). Rhea 29676, 29678; MetaNetX MNXR100343.
- Guanosine [periplasm] + H+ [periplasm] => Guanosine [cytosol] + H+ [cytosol]. Guanosine transport in via proton symport (periplasm), encoded by nupG. MetaNetX MNXR100434.
- H2O [periplasm] <=> H2O [cytosol]. H2O transport via diffusion (periplasm), encoded by aqpZ (can also be spontaneous). Rhea 29668, 29669; MetaNetX MNXR98641.
- Hydrogen sulfide [cytosol] => Hydrogen sulfide [periplasm]. H2s transport (periplasm), spontaneous (no gene). MetaNetX MNXR100494.
- Hydrogen [periplasm] <=> Hydrogen [cytosol]. Hydrogen transport diffusion (periplasm), spontaneous (no gene). MetaNetX MNXR100495.
- 3-hydroxycinnamic acid [periplasm] + H+ [periplasm] <=> 3-hydroxycinnamic acid [cytosol] + H+ [cytosol]. 3-hydroxycinnamic acid transport via proton symport, reversible (periplasm), encoded by mhpT. MetaNetX MNXR100570.
- Guanine [periplasm] + H+ [periplasm] => Guanine [cytosol] + H+ [cytosol]. Guanine transport in via proton symport (periplasm), encoded by yicE. MetaNetX MNXR100466.
- Guanine [periplasm] <=> Guanine [cytosol]. Guanine transport via diffusion (periplasm), no gene assigned. MetaNetX MNXR100465.
- H+ [periplasm] + Hexanoate (n-C6:0) [periplasm] <=> H+ [cytosol] + Hexanoate (n-C6:0) [cytosol]. Hexanoate transport via proton symport, reversible (periplasm), encoded by atoE. MetaNetX MNXR100622.
- Hypoxanthine [periplasm] <=> Hypoxanthine [cytosol]. Hypoxanthine transport (periplasm), no gene assigned. MetaNetX MNXR100749.
- ATP [cytosol] + H2O [cytosol] + L-Histidine [periplasm] => ADP [cytosol] + H+ [cytosol] + L-Histidine [cytosol] + Phosphate [cytosol]. L-histidine transport via ABC system (periplasm) (EC 3.6.3.21), encoded by hisJ and hisM and hisP and hisQ. Rhea 29893, 29894; MetaNetX MNXR100644.
- H+ [periplasm] + L-Histidine [periplasm] <=> H+ [cytosol] + L-Histidine [cytosol]. L-histidine reversible transport via proton symport (periplasm), encoded by aroP. Rhea 37049, 37050; MetaNetX MNXR100645.
- Deoxyinosine [periplasm] + H+ [periplasm] => Deoxyinosine [cytosol] + H+ [cytosol]. Deoxyinosine transport in via proton symport (periplasm), encoded by nupG. Rhea 29971, 29972; MetaNetX MNXR97465.
- H+ [periplasm] + L-Homoserine [cytosol] => H+ [cytosol] + L-Homoserine [periplasm]. L-homoserineserine efflux via proton symport, encoded by ybiF or rhtB. Rhea 29004, 29003; MetaNetX MNXR100676.
- H+ [periplasm] + L-Idonate [periplasm] <=> H+ [cytosol] + L-Idonate [cytosol]. L-idonate transport via proton symport, reversible (periplasm) (EC 3.6.3), encoded by idnT. Rhea 29572, 29573; MetaNetX MNXR100803.
- 3-(3-hydroxy-phenyl)propionate [periplasm] + H+ [periplasm] <=> 3-(3-hydroxy-phenyl)propionate [cytosol] + H+ [cytosol]. 3-(3-hydroxyphenyl)propionate transport via proton symport, reversible (periplasm), encoded by mhpT. Rhea 28910, 28907; MetaNetX MNXR100696.
- ATP [cytosol] + H2O [cytosol] + L-Isoleucine [periplasm] => ADP [cytosol] + H+ [cytosol] + L-Isoleucine [cytosol] + Phosphate [cytosol]. L-isoleucine transport via ABC system (periplasm), encoded by livF and livG and livH and livJ and livM. Rhea 29820, 29819; MetaNetX MNXR100821.
- H+ [periplasm] + L-Isoleucine [periplasm] <=> H+ [cytosol] + L-Isoleucine [cytosol]. L-isoleucine reversible transport via proton symport (periplasm), encoded by brnQ. MetaNetX MNXR100822.
- ATP [cytosol] + H2O [cytosol] + KDO(2)-lipid IV(A) [cytosol] => ADP [cytosol] + H+ [cytosol] + KDO(2)-lipid IV(A) [periplasm] + Phosphate [cytosol]. KDO(2)-lipid IV A transport via ABC system (periplasm), encoded by msbA. Rhea 35248, 35249; MetaNetX MNXR100899.